Curated chemical-gene interactions, Comparative Toxicogenomics Database
Organism: Mustela putorius furo

Interactions in context:
- the compound binds to and results in increased activity of CNR1 protein (PMID 17459108)
- the compound binds to and results in increased activity of TRPV1 protein (PMID 17459108)

Compound: arachidonyl dopamine (MeSH C474941)
